# LRP3
Organism: Homo sapiens
Protein name: Low-density lipoprotein receptor-related protein 3

Ligands in cell-cell communication lists:
1. LDLR (Low-density lipoprotein receptor): listed by Cellinker (via LIANA)